Other reactions (part 2 of 36)

ModelSEED model template for human. Each reaction is followed by the functional roles that bring it into a model.

H2O + 2-Hydroxyhepta-2,4-dienedioate <=> 4-Hydroxy-2-ketopimelate (rxn03347; conditional)
4-(2-Amino-5-hydroxyphenyl)-2,4-dioxobutanoate <=> H2O + 6-Hydroxykynurenate (rxn03363; gapfilling)
CO2 + 5-(2'-Formylethyl)-4,6-dihydroxypicolinate <=> 2 H+ + 5-(3'-Carboxy-3'-oxopropyl)-4,6-dihydroxypicolinate (rxn03367; gapfilling)
ATP + Adenylylselenate <=> ADP + H+ + 3'-Phosphoadenylylselenate (rxn03372; conditional)
NADPH + O2 + H+ + 2-Hexaprenylphenol <=> H2O + NADP + 2-Hexaprenyl-6-hydroxyphenol (rxn03388; conditional)
Retinene 2 <=> 11-cis-Dehydroretinal (rxn03416; gapfilling)
H+ + 4-Hydroxy-L-threonine <=> CO2 + 3-Aminopropane-1,2-diol (rxn03447; conditional)
H2O + CPD-19631 <=> Galactose + GA2 (rxn03462; conditional)
  requires: beta-galactosidase (EC 3.2.1.23)
NAD + Galactitol 1-phosphate <=> NADH + H+ + L-Tagatose 6-phosphate (rxn03489; conditional)
  requires: galactitol-1-phosphate 5-dehydrogenase (EC 1.1.1.251)
NADH + O2 + 2 H+ + Quinolin-4-ol <=> H2O + NAD + Quinoline-3,4-diol (rxn03494; conditional)
  requires: 4-hydroxyquinoline 3-monooxygenase (EC 1.14.13.62)
O2 + 2-Methylquinoline-3,4-diol <=> H+ + CO + N-Acetylanthranilate (rxn03495; conditional)
  requires: 3-hydroxy-2-methylquinolin-4-one 2,4-dioxygenase (EC 1.13.11.48)
NADH + O2 + H+ + 2-Quinolone <=> NAD + 2,5,6-Trihydroxy-5,6-dihydroquinoline (rxn03497; conditional)
NADH + O2 + H+ + 2-Quinolone <=> H2O + NAD + Quinolin-2,8-diol (rxn03498; conditional)
H+ + Carboxyphosphonoenolpyruvate <=> CO2 + (Hydroxyphosphinyl)pyruvate (rxn03501; conditional)
H2O + Lacto-N-tetraose <=> Lacto-N-biose + beta-D-Gal-(1->4)-D-Glc (rxn03502; conditional)
H2O + Phthalylamide <=> Phthalate + Substituted amine (rxn03503; conditional)
H2O + Methylenediurea <=> NH3 + N-(Carboxyaminomethyl)urea (rxn03506; conditional)
2 H+ + N-(Carboxyaminomethyl)urea <=> CO2 + N-(Aminomethyl)urea (rxn03507; conditional)
H+ + 2-Aryl-2-methylmalonate <=> CO2 + 2-Arylpropionate (rxn03509; conditional)
16-alpha-Hydroxypregnenolone <=> H2O + 16,17-Didehydropregnenolone (rxn03510; conditional)
H2O + NADP + Pyrogallol <=> NADPH + O2 + H+ + Resorcin (rxn03564; gapfilling)
H2O + DNTP <=> H+ + H2S + Paraoxon (rxn03572; gapfilling)
H2O + 2-Hydroxy-5-methyl-cis,cis-muconic semialdehyde <=> Formate + H+ + 2-Oxohex-trans-4-enoate (rxn03608; conditional)
NAD + cis-1,2-Dihydroxy-1,2-dihydrodibenzothiophene <=> NADH + H+ + 1,2-Dihydroxydibenzothiophene (rxn03621; conditional)
NAD + (1S,3R,4S)-3,4-Dihydroxycyclohexane-1-carboxylate <=> NADH + H+ + (1S,4S)-4-Hydroxy-3-oxocyclohexane-1-carboxylate (rxn03626; conditional)
  requires: hydroxycyclohexanecarboxylate dehydrogenase (EC 1.1.1.166)
O2 + 8'-apo-beta-Carotenol <=> 14'-apo-beta-Carotenal + 2-Methyl-6-oxohepta-2,4-dienal (rxn03629; gapfilling)
H2O + O2 + N-Methylputrescine <=> NH3 + H2O2 + 4-Methylaminobutanal (rxn03639; conditional)
H+ + Methylmalonyl-CoA <=> CO2 + Propionyl-CoA (rxn03674; conditional)
O2 + 2 2,4,5-Trichlorophenoxyacetic acid <=> 2 Glyoxalate + 2 2,4,5-Trichlorophenol (rxn03718; gapfilling)
O2 + 2 Ethylenzene <=> 2 1-Phenylethanol (rxn03725; gapfilling)
H2O + 12-Dehydrotetracycline <=> Oxytetracycline (rxn03759; gapfilling)
H2O + NADP + 4-Hydroxy-6-methylpretetramide <=> NADPH + H+ + 4-Dedimethylamino-4-oxo-anhydrotetracycline (rxn03760; gapfilling)
CO2 + Styrene <=> 3-Isochromanone (rxn03828; gapfilling)
H2O + 6-Oxo-2-hydroxycyclohexane-1-carboxyl-CoA <=> H+ + 3-Hydroxypimelyl-CoA (rxn03872; conditional)
H2O + 6-Hydroxycyclohex-1-enecarbonyl-CoA <=> 2,6-Dihydroxycyclohexane-1-carboxyl-CoA (rxn03881; conditional)
Undecaprenylphosphate + UDP-N-acetylmuramoyl-L-alanyl-D-glutamyl-L-lysyl-D-alanyl-D-alanine <=> UMP + N-acetylmuramoyl-L-alanyl-D-glutamyl-L-lysyl-D-alanyl-D-alanine-diphosphoundecaprenol (rxn03902; gapfilling)
NAD + Sulcatol <=> NADH + H+ + Sulcatone (rxn03948; conditional)
  requires: sulcatone reductase (EC 1.1.1.260)
NADP + 1,5-Anhydroglucitol <=> NADPH + H+ + 1,5-Anhydro-D-fructose (rxn03952; conditional)
  requires: 1,5-anhydro-D-fructose reductase (EC 1.1.1.263)
NAD + 2-(R)-Hydroxypropyl-CoM <=> NADH + H+ + 2-Oxopropyl-CoM (rxn03959; conditional)
  requires: 2-(R)-hydroxypropyl-CoM dehydrogenase (EC 1.1.1.268)
NAD + 2-(S)-Hydroxypropyl-CoM <=> NADH + H+ + 2-Oxopropyl-CoM (rxn03960; conditional)
  requires: 2-(S)-hydroxypropyl-CoM dehydrogenase (EC 1.1.1.269)
NADP + Lophenol <=> NADPH + H+ + 4alpha-Methyl-5alpha-cholest-7-en-3-one (rxn03961; conditional)
  requires: 3-keto-steroid reductase (EC 1.1.1.270)
NADP + (S)-3-Sulfolactate <=> NADPH + H+ + 3-Sulfopyruvate (rxn03964; conditional)
  requires: (R)-2-hydroxyacid dehydrogenase (EC 1.1.1.272)
NADP + CoA + GSH <=> NADPH + H+ + CoA-glutathione (rxn03980; conditional)
O2 + 3-Hydroxy-1H-quinolin-4-one <=> CO + Formylanthranilate (rxn03985; gapfilling)
O2 + 3-Hydroxy-2-methyl-1H-quinolin-4-one <=> CO + N-Acetylanthranilate (rxn03986; gapfilling)
NADH + O2 + H+ + Propene <=> H2O + NAD + (R)-1,2-Epoxypropane (rxn03994; conditional)
NADH + O2 + H+ + Propene <=> H2O + NAD + (S)-1,2-Epoxypropane (rxn03995; conditional)
NADPH + O2 + H+ + 4,4-Dimethyl-5alpha-cholest-7-en-3beta-ol <=> H2O + NADP + 4beta-Hydroxymethyl-4alpha-methyl-5alpha-cholest-7-en-3beta-ol (rxn04001; conditional)
H2O + NAD + Phosphonate <=> NADH + Phosphate + 2 H+ (rxn04004; conditional)
S-Adenosyl-L-methionine + 2,4,6-Trichlorophenol <=> S-Adenosyl-homocysteine + 2,4.6-Trichloroanisole (rxn04008; conditional)
L-threo-3-Hydroxyaspartate <=> NH3 + Oxaloacetate (rxn04011; conditional)
2-(R)-Hydroxypropyl-CoM <=> CoM + (R)-1,2-Epoxypropane (rxn04014; conditional)
2-(S)-Hydroxypropyl-CoM <=> CoM + (S)-1,2-Epoxypropane (rxn04015; conditional)
S-Adenosyl-L-methionine + trans-Aconitate <=> S-Adenosyl-homocysteine + (E)-2-(Methoxycarbonylmethyl)butenedioate (rxn04017; conditional)
H2O + S-Adenosyl-L-methionine + Cobalt-precorrin 5 <=> S-Adenosyl-homocysteine + 2 H+ + Acetaldehyde + Cobalt-precorrin 6 (rxn04049; conditional)
2 S-Adenosyl-L-methionine + Cobalt-precorrin 6B <=> CO2 + 2 S-Adenosyl-homocysteine + H+ + Cobalt-precorrin 8 (rxn04051; conditional)
H2O + O2 + N-Ethylglycine <=> H2O2 + Glyoxalate + Ethylamine (rxn04094; conditional)
NADP + 3beta-Hydroxy-5beta-pregnane-20-one <=> NADPH + H+ + 5beta-Pregnane-3,20-dione (rxn04141; conditional)
  requires: 3beta-hydroxy-5beta-steroid dehydrogenase (EC 1.1.1.277)
2 S-Adenosyl-L-methionine + dTDP-3-amino-3,4,6-trideoxy-D-glucose <=> 2 S-Adenosyl-homocysteine + 2 H+ + dTDP-D-desosamine (rxn04289; gapfilling)
NADPH + 2 H+ + Dehydroferreirin <=> NADP + Ferreirin (rxn04418; conditional)
H+ + 2-Decarboxytetrangomycin <=> CO2 + Tetrangomycin (rxn04484; gapfilling)
100-1 + dTDP-beta-D-olivose <=> H+ + dTDP + Urdamycin B (rxn04495; gapfilling)
104-2 + dTDP-beta-D-olivose + dTDP-beta-L-rhodinose <=> 2 H+ + 2 dTDP + 124-1 (rxn04497; gapfilling)
Urdamycinone F + dTDP-beta-D-olivose + 2 dTDP-beta-L-rhodinose <=> 3 H+ + 3 dTDP + Urdamycin F (rxn04499; gapfilling)
Urdamycin G + dTDP-beta-D-olivose <=> H+ + dTDP + Urdamycin A (rxn04503; gapfilling)
3 H+ + Tetracenomycin F2 <=> CO + Tetracenomycin M (rxn04537; gapfilling)
H+ + Tetracenomycin F1 <=> CO2 + Decarboxytetracenomycin F1 (rxn04539; gapfilling)
H+ + Tetracenomycin D3 <=> CO2 + Tetracenomycin D1 (rxn04542; gapfilling)
H+ + Tetracenomycin B3 <=> CO2 + Tetracenomycin B1 (rxn04543; gapfilling)
ATP + 3-Dimethylallyl-4-hydroxybenzoate + 3-Amino-4,7-dihydroxy-8-methylcoumarin <=> PPi + AMP + Novobiocic acid (rxn04585; gapfilling)
H+ + 3-Dimethylallyl-4-hydroxybenzoate + 3-Amino-4,7-dihydroxy-8-chlorocoumarin <=> H2O + Chlorobiocic acid (rxn04591; gapfilling)
H2O + 2-Chloro-3-oxoadipate <=> Succinate + H+ + Chloroacetic acid (rxn04670; gapfilling)
CO2 + Tetralin <=> H+ + 5,6,7,8-Tetrahydro-2-naphthoic acid (rxn04710; gapfilling)
ATP + Lombricine <=> ADP + H+ + N-Phospholombricine (rxn04785; conditional)
H2O + 2-(S-Glutathionyl)acetyl chloride <=> 2 H+ + Cl- + 2-S-Glutathionyl acetate (rxn04900; gapfilling)
NADP + 3beta-Hydroxy-5alpha-pregnane-20-one <=> NADPH + H+ + 5alpha-Pregnane-3,20-dione (rxn04936; conditional)
  requires: 3beta-hydroxy-5alpha-steroid dehydrogenase (EC 1.1.1.278)
NADP + Lactaldehyde <=> NADPH + H+ + 2-Oxopropanal (rxn04937; conditional)
  requires: methylglyoxal reductase (NADPH-dependent) (EC 1.1.1.283)
NAD + L-Iditol <=> NADH + H+ + L-Sorbose (rxn04943; conditional)
  requires: L-iditol 2-dehydrogenase (EC 1.1.1.14)
NAD + L-Hydroxyproline <=> NADH + 2 H+ + 4-Oxoproline (rxn04944; conditional)
  requires: 4-oxoproline reductase (EC 1.1.1.104)
O2 + L-2-Hydroxyphytanate <=> H2O2 + 2-Oxophytanate (rxn04949; conditional)
  requires: hydroxyphytanate oxidase (EC 1.1.3.27)
O2 + Xylitol <=> H2O2 + Xylose (rxn04950; conditional)
  requires: alditol oxidase (EC 1.1.3.41)
NADH + O2 + H+ <=> NAD + H2O2 (rxn04957; conditional)
  requires: NAD(P)H oxidase (EC 1.6.3.1)
NADPH + O2 + H+ <=> NADP + H2O2 (rxn04958; conditional)
  requires: NAD(P)H oxidase (EC 1.6.3.1)
NADP + 2 CoA <=> NADPH + H+ + CoA-disulfide (rxn04960; conditional)
O2 + Acetylacetone <=> Acetate + H+ + 2-Oxopropanal (rxn04964; conditional)
  requires: acetylacetone-cleaving enzyme (EC 1.13.11.50)
NADPH + O2 + H+ + 2,3,5,6-Tetrachlorophenol <=> H2O + NADP + Tetrachlorohydroquinone (rxn04972; conditional)
NADH + O2 + H+ + Propene <=> H2O + NAD + 1,2-Epoxypropane (rxn04973; conditional)
NADPH + O2 + H+ + Phenylacetone <=> H2O + NADP + benzylacetate (rxn04980; conditional)
NADPH + O2 + H+ + Taurochenodeoxycholate <=> H2O + NADP + Taurohyocholate (rxn04984; conditional)
  requires: taurochenodeoxycholate 6alpha-hydroxylase (EC 1.14.13.97)
Phosphate + 2-alpha-D-Glucosyl-D-glucose <=> D-Glucose + beta-D-Glucose 1-phosphate (rxn05025; conditional)
H2O + 5'-Ribonucleotide <=> Phosphate + Ribonucleoside (rxn05050; conditional)
H2O + N8-Acetylspermidine <=> Acetate + Spermidine (rxn05052; conditional)
H2O + N-Acetylphenylethylamine <=> Acetate + Phenethylamine (rxn05053; conditional)
H2O + Cyanuric acid <=> CO2 + Biuret (rxn05057; conditional)
H+ + D-Dopachrome <=> CO2 + DHI (rxn05062; conditional)
7alpha,12alpha-Dihydroxy-3-oxochol-4-enoate <=> H2O + 12alpha-Hydroxy-3-oxochola-4,6-dienoate (rxn05066; conditional)
3 O2 + 6-(2-Amino-2-carboxyethyl)-7,8-dioxo-7,8-dihydroquinoline-2,4- dicarboxylate <=> 2 H2O + 2 H2O2 + H+ + Pyrroloquinoline-quinone (rxn05086; gapfilling)
H2O + O2 + Prenyl-L-cysteine <=> H2O2 + L-Cysteine + Prenal (rxn05089; conditional)
O2 + D-Tryptophan <=> N-Formyl-D-kynurenine (rxn05090; conditional)
  requires: indoleamine 2,3-dioxygenase (EC 1.13.11.52)
NADPH + O2 + H+ + Isoflavone <=> H2O + NADP + 2'-Hydroxyisoflavone (rxn05099; conditional)
S-Adenosyl-L-methionine + 7-Hydroxyisoflavone <=> S-Adenosyl-homocysteine + 7-Methoxyisoflavone (rxn05102; conditional)
2-Methylcitrate <=> Methylisocitrate (rxn05745; gapfilling)
H2O + Dinucleotide <=> 2 H+ + 2 Mononucleotide (rxn05763; conditional)
O2 + 4 R'C(R)SH <=> 2 H2O + 2 R'C(R)S-S(R)CR' (rxn05764; conditional)
ATP + Nucleoside phosphate <=> ADP + NDP (rxn05814; conditional)
ATP + RNA <=> PPi + AMP + RNA(circular) (rxn05841; conditional)
  requires: RNA ligase (ATP) (EC 6.5.1.3)
H2O + Acyl phosphate <=> Phosphate + Carboxylic acid (rxn05854; conditional)
H2O + 5'-Acylphosphoadenosine <=> AMP + Carboxylic acid + H+ (rxn05855; conditional)
H2O + 3-Acylpyruvate <=> Pyruvate + Carboxylic acid (rxn05856; conditional)
H2O + S-Acylglutathione <=> GSH + Carboxylic acid (rxn05858; conditional)
NAD + Secondary alcohol <=> NADH + H+ + Ketone (rxn05872; conditional)
  requires: alcohol dehydrogenase (EC 1.1.1.1)
NADP + 1-Alcohol <=> NADPH + H+ + RCHO (rxn05873; conditional)
  requires: alcohol dehydrogenase (NADP+) (EC 1.1.1.2) OR alcohol dehydrogenase [NAD(P)+] (EC 1.1.1.71)
H2O + Phosphate monoester <=> Phosphate + Alcohol + H+ (rxn05874; conditional)
H2O + Carboxylic ester <=> Carboxylic acid + Alcohol (rxn05878; conditional)
O2 + 1-Alcohol <=> H2O2 + RCHO (rxn05883; conditional)
  requires: alcohol oxidase (EC 1.1.3.13)
H2O + 3-Chloro-D-alanine <=> NH3 + Pyruvate + H+ + Cl- (rxn05922; conditional)
  requires: 3-chloro-D-alanine dehydrochlorinase (EC 4.5.1.2)
H2O + H+ + N-Acyl-L-amino acid <=> Carboxylic acid + L-Amino acid (rxn05953; conditional)
H2O + O2 + N-Methyl-L-amino acid <=> H2O2 + Formaldehyde + L-Amino acid (rxn05954; conditional)
H2O + 4-Chlorobenzoate <=> H+ + Cl- + 4-Hydroxybenzoate (rxn05961; conditional)
  requires: 4-chlorobenzoate dehalogenase (EC 3.8.1.6)
H2O + Dolichyl beta-D-mannosyl phosphate <=> D-Mannose + Dolichyl phosphate (rxn05972; gapfilling)
H2O + NAD + 2-Oxoaldehyde <=> NADH + 2 H+ + 2-Oxo acid (rxn05975; conditional)
H2O + NADP + 2-Oxoaldehyde <=> NADPH + 2 H+ + 2-Oxo acid (rxn05976; conditional)
O2 + (S)-2-Hydroxyacid <=> H2O2 + H+ + 2-Oxo acid (rxn05979; conditional)
  requires: (S)-2-hydroxy-acid oxidase (EC 1.1.3.15)
(2R,3S)-2,3-Dimethylmalate <=> Pyruvate + Propionate (rxn05988; gapfilling)
H2O + beta-L-Arabinoside <=> Alcohol + L-Arabinose (rxn06035; conditional)
H2O + O2 + RCH2NH2 <=> NH3 + H2O2 + RCHO (rxn06056; conditional)
  requires: monoamine oxidase (EC 1.4.3.4)
H2O + Anilide <=> Carboxylic acid + Aniline (rxn06058; conditional)
H2O + O-Acylcarnitine <=> Carboxylic acid + Carnitine (rxn06062; conditional)
H2O + NAD + Long-chain aldehyde <=> NADH + H+ + Long-chain carboxylate (rxn06082; conditional)
H2O + 2 H+ + N-Carbamoyl-D-amino acid <=> CO2 + NH3 + D-Amino acid (rxn06123; conditional)
  requires: N-carbamoyl-D-amino-acid hydrolase (EC 3.5.1.77)
H2O + 3'-Phosphopolynucleotide <=> Phosphate + Polynucleotide (rxn06142; conditional)
H2O + 5'-Phosphopolynucleotide <=> Phosphate + Polynucleotide (rxn06143; conditional)
O2 + Secondary alcohol <=> H2O2 + Ketone (rxn06147; conditional)
  requires: secondary-alcohol oxidase (EC 1.1.3.18)
H2O + 2-Deoxy-alpha-D-glucoside <=> Alcohol + 2-Deoxy-D-glucose (rxn06184; conditional)
H2O + L-2-Amino-4-chloropent-4-enoate <=> NH3 + H+ + Cl- + Oxopent-4-enoate (rxn06188; conditional)
  requires: L-2-amino-4-chloropent-4-enoate dehydrochlorinase (EC 4.5.1.4)
H2O + Protein glutamine <=> NH3 + Protein glutamate (rxn06194; conditional)
N-Acyl-D-glucosamine <=> N-Acyl-D-mannosamine (rxn06208; conditional)
ATP + 2-Glyceride <=> ADP + H+ + 2-Acyl-sn-glycerol 3-phosphate (rxn06234; conditional)
  requires: acylglycerol kinase (EC 2.7.1.94)
Phosphate + N-Acylneuraminate 9-phosphate <=> H2O + Phosphoenolpyruvate + N-Acyl-D-mannosamine 6-phosphate (rxn06239; conditional)
S-Adenosyl-L-methionine + Amine <=> S-Adenosyl-homocysteine + Methylated amine (rxn06248; conditional)
  requires: amine N-methyltransferase (EC 2.1.1.49)
NAD + Alditol <=> NADH + H+ + Aldose (rxn06252; conditional)
  requires: aldehyde reductase (EC 1.1.1.21)
NADP + Alditol <=> NADPH + H+ + Aldose (rxn06253; conditional)
  requires: aldehyde reductase (EC 1.1.1.21)
NADH + O2 + H+ + Alkene <=> H2O + NAD + Epoxide (rxn06255; conditional)
Monocarboxylic acid amide <=> H2O + R-CN (rxn06258; conditional)
NAD + D-Aldose <=> NADH + H+ + Gluconolactone (rxn06263; conditional)
  requires: aldose 1-dehydrogenase (EC 1.1.1.121)
H2O + NADP + (-)-Medicarpin <=> NADPH + H+ + Vestitone (rxn06278; conditional)
  requires: pterocarpin synthase (EC 1.1.1.246)
H2O + S-Alkyl-L-cysteine <=> NH3 + Pyruvate + Alkyl thiol (rxn06282; conditional)
  requires: S-alkylcysteine lyase (EC 4.4.1.6)
DNA 4,6-diamino-5-formamidopyrimidine <=> H2O + H+ + DNA adenine (rxn06284; conditional)
ATP + Tropomyosin <=> ADP + H+ + O-Phosphotropomyosin (rxn06290; conditional)
S-Adenosyl-L-methionine + DNA cytosine <=> S-Adenosyl-homocysteine + H+ + DNA N4-methylcytosine (rxn06293; conditional)
S-Adenosyl-L-methionine + tRNA uridine <=> H+ + 5-Methylthioadenosine + tRNA 3-(3-amino-3-carboxypropyl)-uridine (rxn06297; conditional)
tRNA uridine <=> tRNA pseudouridine (rxn06298; conditional)
S-Adenosyl-L-methionine + Nocardicin E <=> H+ + 5-Methylthioadenosine + Isonocardicin A (rxn06304; conditional)
H2O + Plasmenylcholine <=> 1-Alkenylglycerophosphocholine + Alkanate (rxn06312; gapfilling)
ADP + beta-L-Aldose 1-phosphate <=> Phosphate + ADP-aldose (rxn06322; conditional)
H2O + alpha-L-Fucoside <=> Alcohol + L-Fucose (rxn06328; conditional)
UDP-glucose + H+ + Polyprenyl phosphate <=> UDP + Polyprenylphosphate-glucose (rxn06338; conditional)
NADP + 11beta-Hydroxysteroid <=> NADPH + H+ + 11-Oxosteroid (rxn06341; conditional)
  requires: 11beta-hydroxysteroid dehydrogenase (EC 1.1.1.146)
(R)-3-Hydroxyacyl-CoA <=> H2O + cis-2,3-Dehydroacyl-CoA (rxn06347; conditional)
H2O + 6-Phospho-beta-D-galactoside <=> Alcohol + 6-Phospho-D-galactose (rxn06349; conditional)
ATP + beta-Adrenergic receptor <=> ADP + H+ + Phospho-beta-adrenergic receptor (rxn06357; conditional)
S-Adenosyl-L-methionine + Phospholipid olefinic fatty acid <=> S-Adenosyl-homocysteine + H+ + Phospholipid methylene fatty acid (rxn06372; conditional)
S-Adenosyl-L-methionine + Phospholipid olefinic fatty acid <=> S-Adenosyl-homocysteine + H+ + Phospholipid cyclopropane fatty acid (rxn06373; conditional)
H2O + H+ + S-Aryl-L-cysteine <=> NH3 + Pyruvate + RSH (rxn06404; conditional)
NADP + R-CHOH-R' <=> NADPH + H+ + R-CO-R' (rxn06412; conditional)
  requires: carbonyl reductase (NADPH) (EC 1.1.1.184)
NAD + L-Glycol <=> NADH + H+ + 2-Hydroxycarbonyl compound (rxn06416; conditional)
  requires: L-glycol dehydrogenase (EC 1.1.1.185)
NADP + L-Glycol <=> NADPH + H+ + 2-Hydroxycarbonyl compound (rxn06417; conditional)
  requires: L-glycol dehydrogenase (EC 1.1.1.185)
ATP + NH3 + Diphthine <=> ADP + Phosphate + H+ + Diphthamide (rxn06425; conditional)
UDP-glucose + Glycogenin <=> UDP + H+ + alpha-D-Glucosylglycogenin (rxn06453; conditional)
PPi + Nebularine <=> Phosphate + H+ + Purine mononucleotide (rxn06458; conditional)
H2O + 1,4-Lactone <=> H+ + 4-Hydroxyacid (rxn06461; conditional)
H+ + Protoaphin aglucone <=> H2O + Xanthoaphin (rxn06468; conditional)
S-Adenosyl-L-methionine + m7G(5')pppAm <=> S-Adenosyl-homocysteine + H+ + m7G(5')pppm6Am (mRNA containing an N6,2'-O-dimethyladenosine cap) (rxn06484; conditional)
Base Q + tRNA guanine <=> Guanine + tRNA queuine (rxn06485; conditional)
UDP-glucose + Anthocyanidin <=> UDP + H+ + Anthocyanidin-3-O-D-glucoside (rxn06487; conditional)
H2O + Deoxylimonate <=> H+ + Deoxylimononic acid D-ring-lactone (rxn06488; conditional)
H2O + Monoamide of a dicarboxylic acid <=> NH3 + Dicarboxylate (rxn06489; conditional)
ATP + 5'-Dephospho-DNA <=> ADP + 5'-Phospho-DNA (rxn06503; conditional)
S-Alkyl-L-cysteine S-oxide <=> Dehydroalanine + Alkyl sulfenate (rxn06517; conditional)
H2O + H+ + Monocarboxylic acid amide <=> NH3 + Carboxylic acid (rxn06522; conditional)
NAD + Protein dithiol <=> NADH + H+ + Protein disulfide (rxn06525; conditional)
S-Adenosyl-L-methionine + Histone-L-lysine <=> S-Adenosyl-homocysteine + H+ + Histone N6-methyl-L-lysine (rxn06537; conditional)
ATP + O-Alkylglycerone <=> ADP + H+ + O-Alkylglycerone phosphate (rxn06539; conditional)
GSH + [Glu(-Cys)]n-Gly <=> Glycine + [Glu(-Cys)]n+1-Gly (rxn06540; conditional)
Alkylamine + Protein glutamine <=> NH3 + Protein N5-alkylglutamine (rxn06546; conditional)
H2O + [Pyruvate kinase] phosphate <=> Phosphate + H+ + [Pyruvate kinase] (rxn06550; conditional)
D-Glutamine + D-Glutamyl-peptide <=> NH3 + H+ + 5-Glutamyl-D-glutamyl-peptide (rxn06555; gapfilling)
ATP + Myosin heavy chain <=> ADP + H+ + Myosin heavy-chain phosphate (rxn06560; conditional)
O2 + Peptide tryptophan <=> Peptide formylkynurenine (rxn06561; conditional)
  requires: peptide-tryptophan 2,3-dioxygenase (EC 1.13.11.26)
UDP-glucose + (Glycerophosphate)n <=> UDP + alpha-D-Glucosylpoly(glycerol phosphate) (rxn06565; conditional)
S-Adenosyl-L-methionine + Calmodulin L-lysine <=> S-Adenosyl-homocysteine + H+ + Calmodulin N6-methyl-L-lysine (rxn06570; conditional)
H2O + N5-Acyl-L-ornithine ester <=> Alcohol + H+ + N5-Acyl-L-ornithine (rxn06573; conditional)
UDP-glucose + N6-Alkylaminopurine <=> UDP + H+ + N6-Alkylaminopurine-7-beta-D-glucoside (rxn06574; conditional)
H2O + S-(2-Hydroxyacyl)glutathione <=> GSH + 2-Hydroxy carboxylate (rxn06584; conditional)
S-Adenosyl-L-methionine + Cytochrome c L-lysine <=> S-Adenosyl-homocysteine + H+ + Cytochrome c N6-methyl-L-lysine (rxn06602; conditional)
ATP + CoA + alpha,omega-Dicarboxylic acid <=> PPi + AMP + omega-Carboxyacyl-CoA (rxn06607; conditional)
S-Adenosyl-L-methionine + Protein L-isoaspartate <=> S-Adenosyl-homocysteine + Protein L-isoaspartate methyl ester (rxn06614; conditional)
H2O + alpha-Amino acid ester <=> Alcohol + H+ + alpha-Amino acid (rxn06615; conditional)
H2O + N-Substituted aminoacyl-tRNA <=> H+ + tRNA + N-Substituted amino acid (rxn06624; conditional)
H2O + O2 + Peptidyl-L-lysyl-peptide <=> NH3 + H2O2 + Peptidyl-allysyl-peptide (rxn06625; conditional)
  requires: protein-lysine 6-oxidase (EC 1.4.3.13)
ATP + H+ + Deoxynucleoside phosphate <=> ADP + Deoxynucleoside diphosphate (rxn06630; conditional)
Peptidylproline (omega=180) <=> Peptidylproline (omega=0) (rxn06633; conditional)
  requires: peptidylprolyl isomerase (EC 5.2.1.8)
ATP + RNA 3'-terminal-phosphate <=> PPi + AMP + RNA terminal-2',3'-cyclic-phosphate (rxn06634; conditional)
  requires: RNA-3'-phosphate cyclase (EC 6.5.1.4)
PPi + Microsomal-membrane protein <=> Phosphate + H+ + O-Phospho-microsomal-membrane protein (rxn06645; conditional)
Protein L-cysteine + DNA containing 6-O-methylguanine <=> Protein S-methyl-L-cysteine + DNA containing guanine (rxn06647; conditional)
H2O + alpha-N-Peptidyl-L-glutamine <=> NH3 + alpha-N-Peptidyl-L-glutamate (rxn06658; conditional)
H2O + 1-Alkyl-sn-glycero-3-phosphoethanolamine <=> H+ + Aminoethanol + 1-Alkyl-sn-glycero-3-phosphate (rxn06665; conditional)
ATP + [Isocitrate dehydrogenase (NADP+)] <=> ADP + H+ + [Isocitrate dehydrogenase (NADP+)] phosphate (rxn06680; conditional)
ATP + Low-density lipoprotein L-serine <=> ADP + H+ + Low-density lipoprotein O-phospho-L-serine (rxn06681; conditional)
H2O + Protein alpha-D-glucosyl-1,2-beta-D-galactosyl-L-hydroxylysine <=> D-Glucose + Protein beta-D-galactosyl-L-hydroxylysine (rxn06713; conditional)
  requires: protein-glucosylgalactosylhydroxylysine glucosidase (EC 3.2.1.107)
NADPH + O2 + MPTP <=> H2O + NADP + 1-Methyl-4-phenyl-1,2,3,6-tetrahydropyridine N-oxide (rxn06719; conditional)
Peptidyl-tRNA + Aminoacyl-tRNA <=> H+ + tRNA + Peptidyl-aminoacyl-tRNA (rxn06764; conditional)
S-Adenosyl-L-methionine + [Cytochrome c] methionine <=> S-Adenosyl-homocysteine + [Cytochrome c] S-methylmethionine (rxn06769; conditional)
S-Adenosyl-L-methionine + Histone-arginine <=> S-Adenosyl-homocysteine + H+ + Histone-N(omega)-methylarginine (rxn06770; conditional)
S-Adenosyl-L-methionine + [Myelin basic protein]-arginine <=> S-Adenosyl-homocysteine + H+ + [Myelin basic protein]-N(omega)-methylarginine (rxn06771; conditional)
1-Radyl-2-lyso-sn-glycero-3-phosphoethanolamine + 1-Radyl-2-acyl-sn-glycero-3-phosphocholine <=> 1-Alkyl-sn-glycero-3-phosphocholine + 1-Alkyl-2-acylglycerophosphoethanolamine (rxn06772; conditional)
2-Acetyl-1-alkyl-sn-glycero-3-phosphocholine + 1-Radyl-2-acyl-sn-glycero-3-phospholipid <=> 1-Alkyl-sn-glycero-3-phosphocholine + 1-Radyl-2-acetyl-sn-glycero-3-phospholipid (rxn06773; conditional)
(2S)-2-Methylacyl-CoA <=> (2R)-2-Methylacyl-CoA (rxn06774; conditional)
Undecaprenyl-diphospho-N-acetylmuramoyl-(N-acetylglucosamine)-L-alanyl-D-glutaminyl-L-lysyl-D-alanyl-D-alanine + 5 Glycyl-tRNA(Gly) <=> 5 H+ + Undecaprenyl-diphospho-N-acetylmuramoyl-(N-acetylglucosamine)-L- alanyl-D-glutaminyl-L-lysyl-(glycyl)5-D-alanyl-D-alanine + 5 tRNA(Gly) (rxn06836; gapfilling)
Undecaprenyl-diphospho-N-acetylmuramoyl-(N-acetylglucosamine)-L-alanyl-D-glutaminyl-meso-2,6-diaminopimeloyl-D-alanyl-D-alanine + 5 Glycyl-tRNA(Gly) <=> 5 H+ + Undecaprenyl-diphospho-N-acetylmuramoyl-(N-acetylglucosamine)-L- alanyl-D-glutaminyl-meso-2,6-diaminopimeloyl-(glycyl)5-D-alanyl-D- alanine + 5 tRNA(Gly) (rxn06838; gapfilling)
UDP + H+ + TGDG <=> UDP-galactose + DGDG (rxn06849; gapfilling)
UDP + H+ + Gal-alpha1->3(Fuc-alpha1->2)Gal-beta1->3GlcNAc-beta1->3LacCer <=> UDP-galactose + Fuc-alpha1->2Gal-beta1->3GlcNAc-beta1->3Gal-beta1->4Glc-beta1-1'Cer (rxn06856; gapfilling)
UDP-glucose + 1,2-Diacyl-3-O-(alpha-D-glucopyranosyl)-sn-glycerol <=> UDP + H+ + Glcalpha1->2Glcalpha1->3acyl2Gro (rxn06869; conditional)
Protein serine <=> [Protein]-D-serine (rxn06870; conditional)
S-Adenosyl-L-methionine + [Ribulose-1,5-bisphosphate-carboxylase]-lysine <=> S-Adenosyl-homocysteine + H+ + [Ribulose-1,5-bisphosphate-carboxylase]-N6-methyl-L-lysine (rxn06871; conditional)
3-Chloro-cis,cis-muconate <=> Cl- + 4-Carboxymethylenebut-2-en-4-olide (rxn06910; conditional)
O2 + 2 Ethylenzene <=> 2 (S)-1-Phenylethanol (rxn06913; gapfilling)
H2O + Formyl-L-methionyl peptide <=> Formate + Methionyl peptide (rxn06947; conditional)
H2O + 2 H+ + N-Carbamoyl-L-amino acid <=> CO2 + NH3 + L-Amino acid (rxn06968; conditional)
2 H2O + 3-(Acyloxy)acyl group of bacterial toxin <=> 2 Carboxylic acid + 3-Hydroxyacyl group of bacterial toxin (rxn06969; conditional)
H2O + H+ + Amidines <=> NH3 + Amide (rxn07059; gapfilling)
2 NADPH + 2 O2 + 2 H+ + Luteolin <=> 2 H2O + 2 NADP + Myricetin (rxn07115; conditional)
NADH + H+ + 3,5,7,9,11,13,15-Heptaoxo-hexadecanoyl-[acp] <=> NAD + 3,5,7,11,13,15-Heptaoxo-9-hydroxy-hexadecanoyl-[acp] (rxn07128; gapfilling)
NADH + H+ + 3,5,7,9,11,13,15-Heptaoxo-heptadecanoyl-[acp] <=> NAD + 3,5,7,11,13,15-Heptaoxo-9-hydroxy-heptadecanoyl-[acp] (rxn07129; gapfilling)
NADH + H+ + 3,5,7,9,11,13,15-Heptaoxo-octadecanoyl-[acp] <=> NAD + 3,5,7,11,13,15-Heptaoxo-9-hydroxy-octadecanoyl-[acp] (rxn07130; gapfilling)
NADH + H+ + 3,5,7,9,11,13,15,17,19-Nonaoxo-eicosanoyl-[acp] <=> NAD + 9-Hydroxy-3,5,7,11,13,15,17,19-nonaoxo-eicosanoyl-[acp] (rxn07136; gapfilling)
NADH + H+ + 3,5,7,9,11,13,15,17,19-Nonaoxo-henicosanoyl-[acp] <=> NAD + 9-Hydroxy-3,5,7,11,13,15,17,19-nonaoxo-henicosanoyl-[acp] (rxn07137; gapfilling)
NADH + H+ + 3,5,7,9,11,13,15,17,19-Nonaoxo-docosanoyl-[acp] <=> NAD + 9-Hydroxy-3,5,7,11,13,15,17,19-nonaoxo-docosanoyl-[acp] (rxn07138; gapfilling)
S-Adenosyl-L-methionine + Pyrrole-2-carboxyl-[pcp] <=> S-Adenosyl-homocysteine + H+ + 5-Methyl-pyrrole-2-carboxyl-[pcp] (rxn07153; gapfilling)
S-Adenosyl-L-methionine + beta-Keto-L-tyrosyl-[pcp] <=> S-Adenosyl-homocysteine + H+ + 3-Methyl-beta-keto-L-tyrosyl-[pcp] (rxn07157; gapfilling)
H2O + 1-Phosphatidyl-1D-myo-inositol 3,4-bisphosphate <=> Phosphate + Phosphatidylinositol 4-phosphate (rxn07174; conditional)
S-Adenosyl-L-methionine + [Cytochrome c]-arginine <=> S-Adenosyl-homocysteine + H+ + [Cytochrome c]-N(omega)-methylarginine (rxn07215; conditional)
H2O + (9S,10S)-10-Hydroxy-9-(phosphonooxy)octadecanoate <=> Phosphate + (9S,10S)-9,10-Dihydroxyoctadecanoate (rxn07413; conditional)
H2O + Protein-Nomega-(ADP-D-ribosyl)-L-arginine <=> ADPribose + L-Arginyl-protein (rxn07443; conditional)
H2O + Protein-Nomega-(ADP-D-ribosyl)-L-arginine <=> ADPribose + L-Arginyl-protein (rxn07443; gapfilling)
H2O + cis-Stilbene oxide <=> (+)-(1R,2R)-1,2-Diphenylethane-1,2-diol (rxn07444; conditional)
  requires: microsomal epoxide hydrolase (EC 3.3.2.9)
Aliphatic aldoxime <=> H2O + Aliphatic nitrile (rxn07453; gapfilling)
H2O + Ala-Ala <=> 2 D-Alanine (rxn07466; conditional)
  requires: D-Ala-D-Ala dipeptidase (EC 3.4.13.22)
H2O + Undecaprenyl phosphate alpha-L-Ara4FN <=> Formate + Undecaprenyl phosphate alpha-L-Ara4N (rxn07477; conditional)
13(S)-HPOT <=> H2O + Etherolenic acid (rxn07661; gapfilling)
H2O + 4-Amino-2-methyl-5-diphosphomethylpyrimidine <=> Phosphate + H+ + 4-Amino-5-phosphomethyl-2-methylpyrimidine (rxn07971; gapfilling)
H2O + 2 H+ + N-Acetyl-D-glucosamine(anhydrous)N-Acetylmuramyl-tetrapeptide <=> N-Acetyl-D-glucosamine + 1,6-anhydrous-N-Acetylmuramyl-tetrapeptide (rxn08078; gapfilling)
H2O + N-Acetyl-D-glucosamine(anhydrous)N-Acetylmuramic acid <=> N-Acetyl-D-glucosamine + 1,6-anhydrous-N-Acetylmuramate (rxn08080; gapfilling)
H2O + NAD + AIR <=> NADH + 2 Formate + 4 H+ + 4-Amino-5-phosphomethyl-2-methylpyrimidine (rxn08131; gapfilling)
H2O + L-Prolinylglycine <=> Glycine + 2 H+ + L-Proline (rxn08133; gapfilling)
H2O + Bis(5'-adenosyl) pentaphosphate <=> ATP + ADP + 2 H+ (rxn08137; conditional)
NADP + L-Allothreonine <=> NADPH + H+ + L-2-Amino-acetoacetate (rxn08172; gapfilling)
ATP + H+ + Cbl <=> Calomide + Triphosphate (rxn08194; conditional)
4-5-dihydroxy-2-3-pentanedione <=> H2O + H+ + 4-hydroxy-5-methyl-3-2H-furanone (rxn08340; gapfilling)
H2O + O2 + 2,3-diketo5-methylthio-1-phosphopentane <=> Phosphate + Formate + 2 H+ + 4-methylthio 2-oxobutyrate (rxn08348; gapfilling)
3 H2O + 2 NAD + 2,3-diketo5-methylthio-1-phosphopentane <=> 2 NADH + Phosphate + Formate + 4 H+ + 4-methylthio 2-oxobutyrate (rxn08349; gapfilling)
ferric 2,3-dihydroxybenzoylserine <=> Fe+3 + 2,3-dihydroxybenzoylserine (rxn08480; gapfilling)
Formate + H+ <=> CO2 + H2 (rxn08518; gapfilling)
psicoselysine <=> fructoselysine (rxn08531; gapfilling)
ATP + GDP <=> AMP + Guanosine 3',5'-bis(diphosphate) (rxn08598; gapfilling)
H2O + Glycerophosphoserine <=> L-Serine + H+ + Glycerol-3-phosphate (rxn08668; gapfilling)
H2O + GTP + H+ <=> NH3 + XTP (rxn08679; gapfilling)
H+ + Palmitate + core oligosaccharide lipid A <=> H2O + hepta-acylated core oligosaccharide lipid A (rxn08789; gapfilling)
H2O + 2(alpha-D-Mannosyl-6-phosphate)-D-glycerate <=> Glycerate + D-mannose-6-phosphate (rxn08884; conditional)
  requires: mannosylglycerate hydrolase (EC 3.2.1.170)
H2O + O2 + N-Methyltryptophan <=> H2O2 + Formaldehyde + L-Tryptophan (rxn08965; gapfilling)
H2O + 2-Acetamido-5-oxopentanoate <=> Acetate + L-Glutamate5-semialdehyde (rxn08968; gapfilling)
H2O + XTP <=> Phosphate + H+ + XDP (rxn09012; gapfilling)
0.5 O2 + 2-Octaprenylphenol <=> 2-Octaprenyl-6-hydroxyphenol (rxn09044; gapfilling)
3 H2O + 2 ATP + NAD + 2-Octaprenylphenol <=> NADH + 2 ADP + 2 Phosphate + 3 H+ + 2-Octaprenyl-6-hydroxyphenol (rxn09045; gapfilling)
ATP + Phosphate <=> ADP + PPi (rxn09176; gapfilling)
(2E)-Decenoyl-[acp] <=> cis-dec-3-enoyl-[acyl-carrier protein] (rxn09280; gapfilling)
ATP + Dephospho-CoA <=> Adenine + 2'-(5''-triphosphoribosyl)-3'-dephospho-CoA (rxn09320; conditional)
H2O + UDP-N-acetylmuramoyl-L-alanyl-D-gamma-glutamyl-meso-2,6-diaminopimelate-D-alanine <=> D-Alanine + UDP-N-acetylmuramoyl-L-alanyl-D-gamma-glutamyl-meso-2-6-diaminopimelate (rxn09359; gapfilling)
NAD + D-Gulitol <=> NADH + H+ + L-Sorbose (rxn09395; gapfilling)
2-Methylcitrate <=> Pyruvate + Succinate (rxn09402; gapfilling)
NADH + H+ + L-Glutamyl 5-phosphate <=> NAD + Phosphate + L-Glutamate5-semialdehyde (rxn09412; gapfilling)
H2O + CoA <=> Adenosine 3-5-bisphosphate + 2 H+ + Phosphopantetheine (rxn09532; gapfilling)
H2O + 3',5'-Cyclic IMP <=> H+ + IMP (rxn09560; gapfilling)
H2O + 3',5'-Cyclic dAMP <=> H+ + dAMP (rxn09561; gapfilling)
2 H2O + 0.5 O2 + NH3 + Pyridoxal <=> 2 H2O2 + PM (rxn09566; gapfilling)
H+ + 3-Octaprenyl-4-hydroxybenzoate (5 repeating units) <=> CO2 + 2-Octaprenylphenol (5 repeating units) (rxn09569; gapfilling)
3 NADPH + 3 O2 + 2 H+ + Lanosterol <=> 4 H2O + 3 NADP + Formate + 4,4-dimethylcholesta-8,14,24-trienol (rxn09617; gapfilling)
NAD + zymosterol intermediate 1 <=> NADH + CO2 + zymosterol intermediate 2 (rxn09625; gapfilling)
ATP + 2 Glycine <=> ADP + Phosphate + H+ + Glycylglycine (rxn09897; gapfilling)
H2O + NAD + undecanal <=> NADH + 2 H+ + undecanoate (rxn09957; gapfilling)
H2O + NAD + Tridecanal <=> NADH + 2 H+ + Tridecanoate (rxn09959; gapfilling)
H2O + NAD + heptadecanal <=> NADH + 2 H+ + heptadecanoate (C17:0) (rxn09963; gapfilling)
H2O + NAD + Octadecanal <=> NADH + 2 H+ + ocdca (rxn09964; gapfilling)
H2O + NAD + octanal <=> NADH + 2 H+ + octanoate (rxn09975; gapfilling)
H2O + NAD + nonanal <=> NADH + 2 H+ + Nonanoate (rxn09977; gapfilling)
2 H2O + Pyruvate + Oxaloacetate + H+ <=> 3 O2 + Pimelate (rxn10008; gapfilling)
H2O + ATP + CO2 + AIR <=> ADP + Phosphate + 2 H+ + 5'-Phosphoribosyl-4-carboxy-5-aminoimidazole (rxn10053; gapfilling)
H2O + CMP + H+ <=> NH3 + UMP (rxn10054; gapfilling)
acyl-glycerophosphoethanolamine + Phospatidylglycerol (Ecoli) <=> Glycerophosphoethanolamine + acyl phosphatidylglycerol (rxn10085; gapfilling)
acyl-glycerophosphocholine + Phospatidylglycerol (Ecoli) <=> Glycerophosphocholine + acyl phosphatidylglycerol (rxn10086; gapfilling)
acyl-glycerophosphoglycerol + Phospatidylglycerol (Ecoli) <=> Glycerophosphoglycerol + acyl phosphatidylglycerol (rxn10087; gapfilling)
H2O + ATP + Cbl <=> Phosphate + PPi + Calomide (rxn10091; gapfilling)
H+ + phosphatidylserine (Ecoli) <=> CO2 + Phosphatidylethanolamine (Ecoli) (rxn10110; gapfilling)
H2O + 1,2-diisoheptadecanoyl-sn-glycerol 3-phosphate <=> Phosphate + H+ + 1,2-Diisoheptadecanoyl-sn-glycerol (rxn10238; gapfilling)
H2O + 1,2-dianteisoheptadecanoyl-sn-glycerol 3-phosphate <=> Phosphate + H+ + 1,2-Dianteisoheptadecanoyl-sn-glycerol (rxn10239; gapfilling)
H2O + 1,2-diisotetradecanoyl-sn-glycerol 3-phosphate <=> Phosphate + H+ + 1,2-Diisotetradecanoyl-sn-glycerol (rxn10240; gapfilling)
H2O + 1,2-diisopentadecanoyl-sn-glycerol 3-phosphate <=> Phosphate + H+ + 1,2-Diisopentadecanoyl-sn-glycerol (rxn10241; gapfilling)
H2O + 1,2-dianteisopentadecanoyl-sn-glycerol 3-phosphate <=> Phosphate + H+ + 1,2-Dianteisopentadecanoyl-sn-glycerol (rxn10242; gapfilling)